Ketol-acid reductoisomerase (ilvC, PA4694); also called Acetohydroxy-acid isomeroreductase, Alpha-keto-beta-hydroxylacil reductoisomerase

Organism: Pseudomonas aeruginosa PAO1
General function: Involved in oxidation-reduction process
Specific function: (R)-2,3-dihydroxy-3-methylbutanoate + NADP(+) = (S)-2-hydroxy-2-methyl-3-oxobutanoate + NADPH

Pathways:
Metabolic pathways (pae01100); Pantothenate and CoA biosynthesis (pae00770); Valine, leucine and isoleucine biosynthesis (pae00290)

Metabolites:
(R) 2,3-Dihydroxy-3-methylvalerate; (R)-2,3-Dihydroxy-isovalerate; (R)-3-Hydroxy-3-methyl-2-oxopentanoate; (R)-Pantoate; (S)-2-Acetolactate; 2,3-Dihydroxyisovaleric acid; 2-Aceto-2-hydroxy-butyrate; 2-Acetolactate; 2-Dehydropantoate; 3-Hydroxy-3-methyl-2-oxobutanoic acid; Hydrogen ion; NADP; NADPH

Gene Ontology:
Function: binding; catalytic activity; ketol-acid reductoisomerase activity; NADP or NADPH binding; nucleotide binding; oxidoreductase activity; oxidoreductase activity, acting on CH-OH group of donors; oxidoreductase activity, acting on the CH-OH group of donors, NAD or NADP as acceptor
Process: branched chain family amino acid biosynthetic process; cellular amino acid and derivative metabolic process; cellular amino acid biosynthetic process; cellular amino acid metabolic process; cellular metabolic process; metabolic process; oxidation reduction